EC 4.2.1.66: cyanide hydratase

Reaction catalysed:
- formamide = hydrogen cyanide + H2O
Other names: formamide hydro-lyase
Class: Lyases (EC 4.-.-.-) > Carbon-oxygen lyases (EC 4.2.-.-) > Hydro-lyases (EC 4.2.1.-)
Rhea reactions: formamide = hydrogen cyanide + H2O (RHEA:21720)

Swiss-Prot proteins (14 in 14 organisms):
- Alternaria brassicicola (Dark leaf spot agent): CyhAB (Q7Z8M6)
- Armillaria gallica (Bulbous honey fungus) (Armillaria bulbosa): ARMGADRAFT_1007240 (A0A2H3E4G0)
- Aspergillus nidulans (strain FGSC A4 / ATCC 38163 / CBS 112.46 / NRRL 194 / M139) (Emericella nidulans): cht (C8V9R7)
- Aspergillus niger: A9QXE0
- Botrytis cinerea (strain T4) (Noble rot fungus) (Botryotinia fuckeliana): chy (G2XQT1)
- Fusarium solani (Filamentous fungus): chy (Q96UG7)
- Gibberella baccata (Fusarium lateritium): chy1 (P32963)
- Gibberella zeae (strain ATCC MYA-4620 / CBS 123657 / FGSC 9075 / NRRL 31084 / PH-1) (Wheat head blight fungus) (Fusarium graminearum): cht (I1RP53)
- Leptosphaeria maculans (Blackleg fungus) (Phoma lingam): Cht (Q9P8V3)
- Microdochium sorghi (Zonate leaf spot disease fungus) (Gloeocercospora sorghi): cht (P32964)
- Neurospora crassa (strain ATCC 24698 / 74-OR23-1A / CBS 708.71 / DSM 1257 / FGSC 987): cnh-1 (Q7RVT0)
- Penicillium rubens (strain ATCC 28089 / DSM 1075 / NRRL 1951 / Wisconsin 54-1255) (Penicillium chrysogenum): PCH_Pc18g02620 (B6HCY4)
- Pyrenophora teres f. teres (strain 0-1) (Barley net blotch fungus) (Drechslera teres f. teres): chy (E3RV84)
- Stereum hirsutum (strain FP-91666) (White-rot fungus): nit (P9WEU5)
